Organism: Pseudomonas putida (strain GB-1)

Sub-pathway: CTP from UDP
Step 2 of 2: CTP synthase, gene pyrG (PputGB1_1164), UniProt B0KSB7, EC 6.3.4.2
  UTP + L-glutamine + ATP + H2O = CTP + L-glutamate + ADP + phosphate + 2 H(+) [RHEA:26426]
  L-glutamine + H2O = L-glutamate + NH4(+) [RHEA:15889]
  UTP + NH4(+) + ATP = CTP + ADP + phosphate + 2 H(+) [RHEA:16597]
  Regulation: Allosterically activated by GTP, when glutamine is the substrate; GTP has no effect on the reaction when ammonia is the substrate. The allosteric effector GTP functions by stabilizing the protein conformation that binds the tetrahedral intermediate(s) formed during glutamine hydrolysis. Inhibited by the product CTP, via allosteric rather than competitive inhibition.
  Evidence for the pathway: by sequence model

Pathway: CTP biosynthesis via de novo pathway (pyrimidine metabolism) in Pseudomonas putida (strain GB-1).
